Curated chemical-gene interactions, Comparative Toxicogenomics Database
Organism: Homo sapiens

The compound results in increased expression of mRNA:
- BAX, DDB2, FAS, FBXO22, FTH1, GCNT3, GPR87, MDM2, MIR1181, MIR1225, MIR134, MIR1915, MIR197, MIR21, MIR3663, MIR3665, MIR4271, MIR4281, MIR574, MIR629, MIR766, MIR933, NQO1, PPM1D, RPS27L, RRM2B, SERTAD1, SESN1, SLC7A11, SQSTM1, TIGAR, TNFSF9, TP53INP1, TRIAP1, ZMAT3 (PMID 30559759)
- APP, CDKN1A, DDIT3, EREG, GADD45A, GCLM, HNF4A, ME1, SFN, SLC7A5, SPP1, SRXN1, TRIB3 (PMID 30008028)
- APEX1, BRCA1 (PMID 22539617)
- HMOX1, SOD2 (PMID 25618551)

The compound results in decreased expression of mRNA:
- CARS1, MIR126, MIR137, MIR146B, MIR193A, MIR193B, MIR205, MIR23B, MIR24-1, MIR29B1, MIR331, MIR424, MIR454, MIR542, PHGDH, WARS1 (PMID 30559759)
- A2M, ADH1A, AMIGO2, ARG1, ATP1B1, BAAT, BBOX1, CLDN2, CYP3A4, HNF4A, HPR, MUC1 (PMID 30008028)
- ATM, CCNO, ERCC4, FEN1, LIG3, MUTYH, PNKP, TOP3B, XRCC3 (PMID 22539617)

The compound results in increased methylation of promoter:
- CTH, GCLM, TP53INP1 (PMID 30559759)

The compound results in decreased activity of protein:
- CAT, GSR (PMID 22012894)

The compound results in increased expression of protein:
- CCNB1, CDKN1A (PMID 20067818)

The compound results in increased phosphorylation of protein:
- CDK1, TP53 (PMID 20067818)

The compound affects the expression of mRNA:
- ASNS (PMID 30008028)

The compound results in increased mutagenesis of gene:
- HPRT1 (PMID 22539617)

The compound results in decreased phosphorylation of protein:
- MED1 (PMID 25068892)

The compound results in decreased methylation of promoter:
- PPP1R15A (PMID 30559759)

The compound results in increased activity of protein:
- SOD1 (PMID 22012894)

Interactions in context:
- 4-(4-fluorophenyl)-2-(4-hydroxyphenyl)-5-(4-pyridyl)imidazole inhibits the reaction [the compound results in increased expression of CCNB1 protein] (PMID 20067818)
- 4-(4-fluorophenyl)-2-(4-hydroxyphenyl)-5-(4-pyridyl)imidazole inhibits the reaction [the compound results in increased expression of CDKN1A protein] (PMID 20067818)
- Ascorbic Acid inhibits the reaction [the compound results in increased expression of CDKN1A protein] (PMID 20067818)
- ERCC6 protein affects the susceptibility to the compound (PMID 25136123)
- veliparib promotes the reaction [ERCC6 protein affects the susceptibility to the compound] (PMID 25136123)
- ceric oxide inhibits the reaction [the compound results in increased expression of HMOX1 mRNA] (PMID 25618551)
- the compound results in increased phosphorylation of and results in increased activity of MAPK1 protein (PMID 20067818)
- the compound results in increased phosphorylation of and results in increased activity of MAPK3 protein (PMID 20067818)
- OGG1 protein results in increased susceptibility to the compound (PMID 34196753)
- ceric oxide inhibits the reaction [the compound results in increased expression of SOD2 mRNA] (PMID 25618551)
- 4-(4-fluorophenyl)-2-(4-hydroxyphenyl)-5-(4-pyridyl)imidazole inhibits the reaction [the compound results in increased phosphorylation of TP53 protein] (PMID 20067818)
- Ascorbic Acid inhibits the reaction [the compound results in increased phosphorylation of TP53 protein] (PMID 20067818)

Effects on cell and tissue processes:
- [Oxygen deficiency results in decreased base-excision repair] which results in increased susceptibility to the compound, in Colon, Cell Line, Tumor (PMID 25030372)
- the compound results in increased cellular response to DNA damage stimulus, in Saliva, Leukocytes (PMID 33787950)
- [Enzymes and Coenzymes results in increased susceptibility to the compound] which results in increased DNA catabolic process, in Lymphoid Progenitor Cells, Cell Line, Tumor (PMID 34196753)
- [OGG1 protein results in increased susceptibility to the compound] which results in increased DNA catabolic process, in Lymphoid Progenitor Cells, Cell Line, Tumor (PMID 34196753)
- the compound results in increased DNA catabolic process, in Lymphoid Progenitor Cells, Cell Line, Tumor (PMID 34196753)
- [the compound results in increased DNA catabolic process] which results in increased oxidation of Purines, in Lymphoid Progenitor Cells, Cell Line, Tumor (PMID 34196753)
- [the compound results in increased DNA catabolic process] which results in increased oxidation of Pyrimidines, in Lymphoid Progenitor Cells, Cell Line, Tumor (PMID 34196753)
- the compound results in increased DNA catabolic process, endonucleolytic, in MCF-7 Cells (PMID 36932276)
- the compound results in increased DNA catabolic process, endonucleolytic, in Hep G2 Cells (PMID 36932276)
- the compound results in increased DNA catabolic process, endonucleolytic, in HeLa Cells (PMID 36932276)
- the compound results in increased DNA catabolic process, endonucleolytic, in Caco-2 Cells (PMID 36932276)
- the compound results in increased DNA catabolic process, endonucleolytic, in Prostate, Cell Line, Tumor (PMID 36932276)
- the compound results in increased DNA catabolic process, endonucleolytic, in Lymphocytes, Cell Line (PMID 36932276)
- the compound results in increased DNA catabolic process, endonucleolytic, in Leukocytes, Mononuclear (PMID 36932276)
- [the compound results in increased DNA catabolic process, endonucleolytic] which results in increased DNA repair, in MCF-7 Cells (PMID 36932276)
- [the compound results in increased DNA catabolic process, endonucleolytic] which results in increased DNA repair, in Hep G2 Cells (PMID 36932276)
- [the compound results in increased DNA catabolic process, endonucleolytic] which results in increased DNA repair, in HeLa Cells (PMID 36932276)
- [the compound results in increased DNA catabolic process, endonucleolytic] which results in increased DNA repair, in Caco-2 Cells (PMID 36932276)
- [the compound results in increased DNA catabolic process, endonucleolytic] which results in increased DNA repair, in Prostate, Cell Line, Tumor (PMID 36932276)
- [the compound results in increased DNA catabolic process, endonucleolytic] which results in increased DNA repair, in Lymphocytes, Cell Line (PMID 36932276)
- [the compound results in increased DNA catabolic process, endonucleolytic] which results in increased DNA repair, in Leukocytes, Mononuclear (PMID 36932276)
- ceric oxide inhibits the reaction [the compound results in increased DNA metabolic process], in Lung, Epithelial Cells, Cell Line (PMID 25618551)
- the compound results in increased DNA metabolic process, in Lung, Epithelial Cells, Cell Line (PMID 25618551)
- Oxygen deficiency promotes the reaction [the compound results in increased DNA modification], in Colon, Cell Line, Tumor (PMID 25030372)
- Oxygen deficiency promotes the reaction [[the compound results in increased DNA modification] which results in increased abundance of 8-Hydroxy-2'-Deoxyguanosine], in Colon, Cell Line, Tumor (PMID 25030372)
- the compound results in increased DNA modification, in Colon, Cell Line, Tumor (PMID 25030372)
- [the compound results in increased DNA modification] which results in increased abundance of 8-Hydroxy-2'-Deoxyguanosine, in Colon, Cell Line, Tumor (PMID 25030372)
- the compound results in decreased glutathione biosynthetic process, in Urothelium, Epithelial Cells, Cell Line, Transformed (PMID 23954263)
- [the compound results in decreased glutathione biosynthetic process] which results in decreased abundance of Glutathione, in Urothelium, Epithelial Cells, Cell Line, Transformed (PMID 23954263)
- the compound results in decreased glutathione peroxidase activity, in Erythrocytes (PMID 22012894)
- the compound results in increased histone H3 acetylation, in Kidney, Cells, Cultured (PMID 30649504)
- the compound results in increased negative regulation of cell population proliferation, in Kidney Tubules, Proximal, Cell Line (PMID 30559759)
- the compound results in increased negative regulation of cell population proliferation, in Lymphoid Progenitor Cells, Cell Line, Tumor (PMID 34196753)
- the compound results in increased negative regulation of histone H3-K9 acetylation, in Kidney Tubules, Proximal, Cell Line (PMID 30559759)
- [the compound results in increased negative regulation of histone H3-K9 acetylation] which results in decreased expression of PHGDH mRNA, in Kidney Tubules, Proximal, Cell Line (PMID 30559759)
- [the compound results in increased negative regulation of histone H3-K9 acetylation] which results in decreased expression of SLC1A4 mRNA, in Kidney Tubules, Proximal, Cell Line (PMID 30559759)
- [the compound results in increased negative regulation of histone H3-K9 acetylation] which results in decreased expression of SLC1A5 mRNA, in Kidney Tubules, Proximal, Cell Line (PMID 30559759)
- [the compound results in increased negative regulation of histone H3-K9 acetylation] which results in decreased expression of SLC7A5 mRNA, in Kidney Tubules, Proximal, Cell Line (PMID 30559759)
- ceric oxide inhibits the reaction [the compound results in increased positive regulation of cell death], in Lung, Epithelial Cells, Cell Line (PMID 25618551)
- the compound results in increased positive regulation of cell death, in Lung, Epithelial Cells, Cell Line (PMID 25618551)
- the compound results in increased positive regulation of glycolytic process, in Kidney Tubules, Proximal, Epithelial Cells, Cell Line (PMID 30008028)
- the compound results in increased positive regulation of histone H3-K9 acetylation, in Kidney Tubules, Proximal, Cell Line (PMID 30559759)
- [the compound results in increased positive regulation of histone H3-K9 acetylation] which results in increased expression of EIF2S2 mRNA, in Kidney Tubules, Proximal, Cell Line (PMID 30559759)
- [the compound results in increased positive regulation of histone H3-K9 acetylation] which results in increased expression of FBXO22 mRNA, in Kidney Tubules, Proximal, Cell Line (PMID 30559759)
- [the compound results in increased positive regulation of histone H3-K9 acetylation] which results in increased expression of HMOX1 mRNA, in Kidney Tubules, Proximal, Cell Line (PMID 30559759)
- [the compound results in increased positive regulation of histone H3-K9 acetylation] which results in increased expression of TP53INP1 mRNA, in Kidney Tubules, Proximal, Cell Line (PMID 30559759)
- ceric oxide inhibits the reaction [the compound results in increased positive regulation of reactive oxygen species biosynthetic process], in Lung, Epithelial Cells, Cell Line (PMID 25618551)
- the compound results in increased positive regulation of reactive oxygen species biosynthetic process, in Lung, Epithelial Cells, Cell Line (PMID 25618551)
- the compound results in increased reactive oxygen species metabolic process, in Erythrocytes (PMID 22012894)
- the compound affects regulation of cellular metabolic process, in Kidney Tubules, Proximal, Cell Line (PMID 30559759)
- [the compound affects regulation of cellular metabolic process] which results in decreased abundance of cysteinylglycine, in Kidney Tubules, Proximal, Cell Line (PMID 30559759)
- [the compound affects regulation of cellular metabolic process] which results in decreased abundance of gluconic acid, in Kidney Tubules, Proximal, Cell Line (PMID 30559759)
- [the compound affects regulation of cellular metabolic process] which results in decreased abundance of Glucose, in Kidney Tubules, Proximal, Cell Line (PMID 30559759)
- [the compound affects regulation of cellular metabolic process] which results in decreased abundance of Glycine, in Kidney Tubules, Proximal, Cell Line (PMID 30559759)
- [the compound affects regulation of cellular metabolic process] which results in decreased abundance of Hypoxanthine, in Kidney Tubules, Proximal, Cell Line (PMID 30559759)
- [the compound affects regulation of cellular metabolic process] which results in decreased abundance of Maltose, in Kidney Tubules, Proximal, Cell Line (PMID 30559759)
- [the compound affects regulation of cellular metabolic process] which results in decreased abundance of Ribose, in Kidney Tubules, Proximal, Cell Line (PMID 30559759)
- [the compound affects regulation of cellular metabolic process] which results in decreased abundance of ribose-5-phosphate, in Kidney Tubules, Proximal, Cell Line (PMID 30559759)
- [the compound affects regulation of cellular metabolic process] which results in decreased abundance of Spermidine, in Kidney Tubules, Proximal, Cell Line (PMID 30559759)
- [the compound affects regulation of cellular metabolic process] which results in decreased abundance of Sucrose, in Kidney Tubules, Proximal, Cell Line (PMID 30559759)
- [the compound affects regulation of cellular metabolic process] which results in decreased abundance of Xanthine, in Kidney Tubules, Proximal, Cell Line (PMID 30559759)
- [the compound affects regulation of cellular metabolic process] which results in increased abundance of 3-aminoisobutyric acid, in Kidney Tubules, Proximal, Cell Line (PMID 30559759)
- [the compound affects regulation of cellular metabolic process] which results in increased abundance of 3-phosphoglycerate, in Kidney Tubules, Proximal, Cell Line (PMID 30559759)
- [the compound affects regulation of cellular metabolic process] which results in increased abundance of Arabinose, in Kidney Tubules, Proximal, Cell Line (PMID 30559759)
- [the compound affects regulation of cellular metabolic process] which results in increased abundance of Ketoglutaric Acids, in Kidney Tubules, Proximal, Cell Line (PMID 30559759)
- [the compound affects regulation of cellular metabolic process] which results in increased abundance of Lactic Acid, in Kidney Tubules, Proximal, Cell Line (PMID 30559759)
- [the compound affects regulation of cellular metabolic process] which results in increased abundance of Orotic Acid, in Kidney Tubules, Proximal, Cell Line (PMID 30559759)
- [the compound affects regulation of cellular metabolic process] which results in increased abundance of Succinic Acid, in Kidney Tubules, Proximal, Cell Line (PMID 30559759)
- [the compound affects regulation of cellular metabolic process] which results in increased abundance of Urea, in Kidney Tubules, Proximal, Cell Line (PMID 30559759)

Compound: potassium bromate (MeSH C019536)
